L-dopa degradation
Source: HumanCyc, through Pathway Commons. Organism: Homo sapiens.
Genes (1): COMT
Small molecules (9): 2-oxoglutarate(2-); 3-O-methyldopa zwitterion; L-dopa zwitterion; L-glutamate(1-); S-adenosyl-L-homocysteine zwitterion; S-adenosyl-L-methionine zwitterion; Vanillactic acid; homovanillate; vanilpyruvic acid
Pathway Commons derived these pairs by rule from the database's reactions. Any PMIDs belong to those reactions, and may not test the pair.

Relations between its molecules:
L-dopa zwitterion is consumed under control of COMT.
S-adenosyl-L-methionine zwitterion is consumed under control of COMT [PMID 6693904, 7057187, 7082642, 7703232, 8968737, 10581325 and 5 more].
3-O-methyldopa zwitterion is used to produce L-glutamate(1-), vanilpyruvic acid.
2-oxoglutarate(2-) is used to produce L-glutamate(1-) [PMID 429360, 454616, 754189, 1737786, 1931970, 1973834 and 49 more]; vanilpyruvic acid.
L-dopa zwitterion is used to produce 3-O-methyldopa zwitterion, S-adenosyl-L-homocysteine zwitterion.
S-adenosyl-L-methionine zwitterion is used to produce 3-O-methyldopa zwitterion; S-adenosyl-L-homocysteine zwitterion [PMID 14705, 657528, 1508200, 1556110, 2585022, 2758725 and 350 more].
vanilpyruvic acid is used to produce Vanillactic acid, homovanillate.
COMT controls production of 3-O-methyldopa zwitterion; S-adenosyl-L-homocysteine zwitterion [PMID 6693904, 7057187, 7082642, 7703232, 8968737, 10581325 and 4 more].
3-O-methyldopa zwitterion reacts with 2-oxoglutarate(2-).
L-dopa zwitterion reacts with S-adenosyl-L-methionine zwitterion.